Immunomodulation in COVID-19
Immunomodulation in COVID-19. Nicholas E Ingraham, et al. Lancet Respir Med. 2020 Jun;8(6):544-546. PMC7198187, F1

SARS-CoV-2 interaction with the inflammatory system and therapy targets within the systemTLR4, AT1R, IL-6, IL-1, IL-18, type 1 IFNs, and IFN-γ receptor binding activates specific signalling cascades and translocation of nuclear transcription factors into the nucleus (blue ellipse), where they interact with their respective chaperones (NF-KB) or their targeting sequences on DNA (ISRE, GAS) to activate the production of multiple proteins including additional cytokines, chemokines, cell surface molecules, and more. SARS-CoV-2 also directly interacts with ACE2 (via S protein) causing uninhibited Ang II activation of AT1R while also decreasing TLR4 inhibition; in addition, SARS-CoV-2 inhibits TYK 2 (vis NSP1), further driving inflammation by causing downstream effects that overlap with the immunomodulatory pathway. Anticytokine, JAK inhibitors, and antihypertensives can limit hyperinflammation by interacting and inhibiting these signalling cascades. ACE=angiotensin converting enzyme. Ang=angiotensin. ATR1=type 1 angiotensin II receptor. AT2R=type 2 angiotensin II receptor. COX=cyclooxygenase. GAS=IFN-γ activation site. ICAM=intercellular adhesion molecule. IL=interleukin. IFN=interferon. IRF=IFN regulatory factor. ISG=IFN-stimulated gene. ISRE=IFN-stimulated response element. JAK=Janus kinase. MCP=monocyte chemoattractant protein. NSP=non-structural protein. PD-1=programmed cell death 1. R=receptor. SARS-CoV-2=severe acute respiratory syndrome coronavirus 2. TGF=transforming growth factor. TLR=toll-like receptor. TNF=tumour necrosis factor. TRIF=TIR-domain-containing adapter-inducing interferon-β. TXA=thromboxane. TYK=tyrosine kinase. VEGF=vascular endothelial growth factor. *JAK inhibitors: ruxolitinib, tofacitinib, baricitinib, peficitinib, fedratinib, and upadacitinib.

Automatic matches of the figure's words to Homo sapiens gene names (unchecked): ACE2, IRF4, TIGIT, MT-CO2, TLR4, MYD88, ICAM1, CCL2, AR, IRF9, STAT2, STAT1, STAT3
